# Mu-theraphotoxin-Ae1a (UniProt P0DPG5, HMDBP13362); also called Mu-TRTX-Ae1a

Organism: Augacephalus ezendami
Specific function: Insecticidal toxin that acts, at least partially, by inhibiting insect voltage-gated sodium (NaV) channels of several insect species. The toxin binds to the voltage sensor in NaV channel domain II and inhibits channel opening by shifting the threshold for channel activation to more positive voltages. The toxin binding is sensitive to residues in the S1-S2 loop of the domain II voltage sensor. In vivo, the recombinant toxin causes paralysis and/or death to two dipteran species (Lucilia cuprina and Drosophila melanogaster). In contrast, the toxin does not show paralytic or lethal effect on the cotton bollworm Helicoverpa armigera and the triatomine bug Rhodinius prolixus.
Domains: Toxin_12 (PF07740)

## Associated metabolites
Drosophila melanogaster

## Gene Ontology
Biological process: pathogenesis
Cellular component: extracellular region
Molecular function: ion channel inhibitor activity; toxin activity

## References
PMID 27383378